# The CDC50 P-type ATPase Lipid Flippase Subunit (CDC50) Family (TC 8.A.27)

Transporter Classification Database family. Class 8: Accessory Factors Involved in Transport; subclass 8.A: Auxiliary transport proteins. 9 transport systems.

8.A.27.1.1  Alkylphosphocholine resistance/Ro-sensitive-3/Brefeldin-A sensitivity-3 protein, Lem3 or Cdc50 (Hanson et al., 2003). The 3-D structure of Lem3 complexed with Drs2 (TC# 3.A.3.8.2) has been solved by cryoEM (Timcenko et al. 2019).
Example: Lem3 of Saccharomyces cerevisiae (414 aas; P42838) [Eukaryotes]
Protein: LEM3 (P42838) - Phospholipid-transporting ATPase accessory subunit LEM3 - Saccharomyces cerevisiae (strain ATCC 204508 / S288c) (Baker's yeast) - 2 TMS - Cell membrane / Multi-pass membrane protein
PMIDs: 7645347, 9169873, 12133835, 12842877, 14562106, 17330950, 17563356, 18407956
Pfam: PF03381

8.A.27.1.2  The cell division control Cdc50 protein of 391 aas and 3 TMSs. It is an endosomal protein that regulates polarized cell growth (Misu et al. 2003).
Example: Cdc50 of Saccharomyces cerevisiae (P25656) [Eukaryotes]
Protein: CDC50 (P25656) - Phospholipid-transporting ATPase accessory subunit CDC50 - Saccharomyces cerevisiae (strain ATCC 204508 / S288c) (Baker's yeast) - 3 TMS - Late endosome membrane / Multi-pass membrane protein
Structures: 6PSX, 6PSY, 6ROH, 6ROI, 6ROJ
PMIDs: 11180453, 1574125, 12589066, 14562106, 15090616, 16847258
Pfam: PF03381

8.A.27.1.3  The miltefosine transporter β-subunit, LdRos3, of phospholipid transporting P-type ATPase-3, LdMT (see TC# 3.A.3.8.19) (Peréz-Victoria et al., 2006; Perandrés-López et al. 2018).
Example: LdRos3 of Leishmania donovani (365 aas; ABB05176) [Eukaryotes]
Protein: Q0P0L8 - LdRos3 - Leishmania donovani - 2 TMS - Late endosome membrane / Multi-pass membrane protein
PMIDs: 16785229
Pfam: PF03381

8.A.27.1.4  The plant β-subunit ALIS1 (350aas; two probable TMSs) (functions with the α-subunit of TC#3.A.3.8.6) (Poulsen et al., 2008)PlantsALIS1 of Arabidopsis thaliana (Q9LTW0)
Protein: ALIS1 (Q9LTW0) - ALA-interacting subunit 1 - Arabidopsis thaliana (Mouse-ear cress) - 2 TMS - Golgi apparatus membrane / Multi-pass membrane protein
PMIDs: 10819329, 14593172, 18344284
Pfam: PF03381

8.A.27.1.5  CDC50A or TMEM30A of 361 aas and 2 TMSs. Required for targetting of the ATP11C ATPase (3.A.3.8.14) and probably several other phospholipid flipping ATPases to the plasma membrane, and possibly also for their activities (Segawa et al. 2014). Forms a heterodimer with ATP8B1 (van der Mark et al. 2014). Signaling networks are regulated by TMEM30A during cell migration, reflecting the regulatory mechanisms underlying tumor migration (Wang et al. 2017). TMEM30A deficiency leads to intrahepatic cholestasis in mice by impairing the expression and localization of bile salt transporters and the expression of related nuclear receptors (Liu et al. 2017). The 3-D strcutures of 6 distinct intermediates (2.6 - 3.3 Å resolution) of the complex of this protein with ATP8A1 (TC# 3.A.3.8.13) have been solved, revealing the transport cycle for lipid flipping (Hiraizumi et al. 2019). TMEM30A maintains the asymmetric distribution of phosphatidylserine, an 'eat-me' signal recognized by macrophages. TMEM30A loss-of-function mutations drive lymphomagenesis and confer therapeutically exploitable vulnerability in B-cell lymphoma (Ennishi et al. 2020).
Example: CDC50A of Homo sapiens [Animals]
Protein: CDC50A (Q9NV96) - Cell cycle control protein 50A - Homo sapiens (Human) - 2 TMS - Membrane / Multi-pass membrane protein
Structures: 6K7G, 6K7H, 6K7I, 6K7J, 6K7K, 6K7L, 6K7M, 6K7N, 6LKN

8.A.27.1.6  CDC50B or TMEM30B of 351 aas and 2 TMSs. CDC50 homologues are required for plasma membrane targetting and activity of phospholipid flipping ATPases of subfamily 3.A.3.8 (Segawa et al. 2014).
Example: CDC50B of Homo sapiens [Animals]
Protein: CDC50B (Q3MIR4) - Cell cycle control protein 50B - Homo sapiens (Human) - 2 TMS - Membrane / Multi-pass membrane protein

8.A.27.1.7  Non-catalytic subunit of the Dnf3 PL-flipping P-type ATPase (TC# 3.A.3.8.20), Crf1 of 393 aas and 2 TMSs at the N- and C-termini. Also required for nutrient uptake at low temperatures (Tokai et al. 2000).
Example: Crf1 of Saccharomyces cerevisiae
Protein: YNR048W (P53740) - Phospholipid-transporting ATPase accessory subunit CRF1 - Saccharomyces cerevisiae (strain ATCC 204508 / S288c) (Baker's yeast) - 2 TMS - Golgi apparatus / Multi-pass membrane protein

8.A.27.1.8  CDC50 family protein, Chat-1 of 348 aas and 2 TMSs, N- and C-terminal. It is a chaperone protein for the phospholipid-transporting ATPase tat-1 (TC# 3.A.3.8.15) that regulates cell membrane structure and function. It plays a role in maintaining the membrane phosphatidylserine asymmetry and the formation of the tubular membrane structure. It is involved in membrane trafficking and is specifically involved in the recycling and degradation of endocytic cargo with Tat-1 (Chen et al. 2010).
Example: Chat-1 of Caenorhabditis elegans
Protein: chat-1 (H2L0H3) - CDC50 family protein chat-1 - Caenorhabditis elegans - 2 TMS - Cell membrane / Multi-pass membrane protein

8.A.27.1.9  Zinc transporter, CDF, CDC50, LEM3 or ZIP3, of 471 aas with 2 TMSs at residues 180 and 440 (Wunderlich 2022).
Example: ZIP3 of Plasmodium falciparum
Substrates: zinc(2+)
Protein: CZT62675.1 - LEM3/CDC50 family protein, putative - Plasmodium falciparum 3D7 - 2 TMS